Organism: Homo sapiens
Category: Signaling

Steps:
1. NAD => NADP; catalysed by NAD kinase (NADK); EC 2.7.1.23; in Cytoplasm
2. NADPH => NADP; catalysed by NAD(P)H dehydrogenase [quinone] 1 (NQO1); in Cytoplasm
3. NADP => NADPH; in Cytoplasm
4. Niacinamide + Phosphoribosyl pyrophosphate => Nicotinic acid mononucleotide + Phosphate; catalysed by Nicotinamide phosphoribosyltransferase (NAMPT)
5. Nicotinic acid mononucleotide => NAD; catalysed by Nicotinamide mononucleotide adenylyltransferase 2 (NMNAT2); in Golgi apparatus
6. Nicotinic acid mononucleotide => NAD; catalysed by Nicotinamide mononucleotide adenylyltransferase 1 (NMNAT1)
7. Nicotinic acid mononucleotide => NAD; catalysed by Nicotinamide mononucleotide adenylyltransferase 3 (NMNAT3); in Mitochondrion
8. NAD => ADP Ribose

Regulation:
Daporinad inhibits (-) Nicotinamide phosphoribosyltransferase (NAMPT)
CHS-828 inhibits (-) Nicotinamide phosphoribosyltransferase (NAMPT)
NAD activates (+) Poly [ADP-ribose] polymerase
NAD activates (+) NAD-dependent protein deacetylase sirtuin-1 (SIRT1)
BMAL1/CLOCK complex (NPR1, CLOCK) activates (+) Nicotinamide phosphoribosyltransferase (NAMPT)
NAD-dependent protein deacetylase sirtuin-1 (SIRT1) activates (+) [Peroxisome proliferator-activated receptor gamma coactivator 1-alpha:Nuclear receptor ROR-alpha]
NAD-dependent protein deacetylase sirtuin-1 (SIRT1) inhibits (-) BMAL1/CLOCK complex (NPR1, CLOCK)
[Peroxisome proliferator-activated receptor gamma coactivator 1-alpha:Nuclear receptor ROR-alpha] activates (+) BMAL1/CLOCK complex (NPR1, CLOCK)

Proteins:
Nuclear receptor ROR-alpha (RORA, P35398); Peroxisome proliferator-activated receptor gamma coactivator 1-alpha (PPARGC1A, Q9UBK2); Nicotinamide mononucleotide adenylyltransferase 1 (NMNAT1, Q9HAN9); Nicotinamide mononucleotide adenylyltransferase 2 (NMNAT2, Q9BZQ4); Nicotinamide mononucleotide adenylyltransferase 3 (NMNAT3, Q96T66); NAD kinase (NADK, O95544); Atrial natriuretic peptide receptor 1 (NPR1, P16066); Nicotinamide phosphoribosyltransferase (NAMPT, P43490); Circadian locomoter output cycles protein kaput (CLOCK, O15516); NAD-dependent protein deacetylase sirtuin-1 (SIRT1, Q96EB6); NAD(P)H dehydrogenase [quinone] 1 (NQO1, P15559); Poly [ADP-ribose] polymerase

Metabolites:
ADP Ribose; CHS-828; Daporinad; NAD; NADP; NADPH; Niacinamide; Nicotinic acid mononucleotide; Phosphate; Phosphoribosyl pyrophosphate

Description:
An interesting link has emerged between NAD+ metabolism, SIRT1, SIRT3, and mitochondrial function. NR and PARP inhibitors increased life span in worms via activation of the mitochondrial unfolded protein response UPRmt by sir2.1. Short-term (1 week) supplementation of these mice with NMN restored mitochondrial homeostasis in muscles, which suggests that NAD+ supplementation can restore some reversible aspects of the aging process. Both observations are consistent with the model indicating that an imbalance in the relative stoichiometries of mitochondria- versus nucleus-encoded ETC proteins may induce life-span extension via activation of the UPRmt. In support of such a mechanism, mutation or reduced function in nuclear genes encoding ETC components in yeast, Caenorhabditis elegans, Drosophila, and mice increase life span through activation of the mitochondrial unfolded protein response UPRmt. NAD salvage pathway is deficient in aging since the supplementation with NMN corrects defects associated with aging.

References:
PMID 26785480, PMID 24786309, PMID 8289818, PMID 14702039, PMID 12853948, PMID 11594753

Pathway: NAD+ Signalling and Aging (SMP0084271, PW085289)